Organism: Homo sapiens
Source: UniProt family, family

Members (3):
ADPRH, ADPRHL1, ADPRS

Category: ADP-ribosylglycohydrolase